Organism: Homo sapiens

Regulation collected from pathway and interaction resources:
1. AR (Androgen receptor) regulates transcription of [this gene product] [HTRIdb; PMID 20610535]

Intercellular roles and location: intracellular

Target: MRPL24
Identifier: Q96A35
Protein name: Large ribosomal subunit protein uL24m